Regulon: Zur regulon
Organism: Lactobacillus plantarum WCFS1
Source: RegPrecise 3
Regulator type: Transcription factor
Regulation mode: repressor
Size: 7 genes in 6 operons
Method: comparative genomics reconstruction; positions are relative to the first gene's start codon
Biological process: Zinc homeostasis
Effector: Zinc ion, (Zn2+)
Regulator family: FUR
Regulator locus tag: lp_0868
Regulog: Zur - Lactobacillaceae

Regulated operons:
- znuA. Site: TTAACAGTAATGGTTACGATTTA at -44 (score 6.6). Genes: znuA (lp_3302): Zinc ABC transporter, substrate-binding protein.
- znuC-znuB. Site: AAAATAGTAATCATTACGATTTA at -51 (score 6.9). Genes: znuC (lp_0463): Zinc ABC transporter, ATP-binding protein; znuB (lp_0464): Zinc ABC transporter, permease protein.
- znuA. Sites: TAAAACGTAAATATTACTATTTA at -88 (score 6.8); TAAAACGTAATGATTACTATTTA at -39 (score 7.3). Genes: znuA (lp_3018): Zinc ABC transporter, substrate-binding protein.
- rpsN2. Site: AAAATAGTAGCTGTTACGATTTA at -125 (score 5.6). Genes: rpsN2 (lp_2216): Small subunit ribosomal protein S14, zinc-independent.
- lp_0947. Site: TAAATGGTAATAATTACTATTTA at -36 (score 6.7). Genes: lp_0947: Conserved hypothetical protein.
- zur. Site: TAAATAGTAATGATTATGATTTA at -56 (score 6.9). Genes: zur (lp_0868): Zinc homeostasis transcriptional regulator Zur, Fur family.
